EC 3.4.23.42: thermopsin (BRENDA)
Reaction: similar in specificity to pepsin A preferring bulky hydrophobic amino acids in P1 and P1'
Class: Hydrolases > Acting on peptide bonds (peptidases) > Aspartic endopeptidases
Synonyms: More, EC 3.4.99.43, thpS, SsMTP, Sulfolobus solfataricus multidomain thermopsin-like protease, SSO2045, SSO1175, MTP-1

Fusek, M.; Lin, X.L.; Tang, J. Enzymic properties of thermopsin (1990), J. Biol. Chem., 265, 1496-1501.
Organisms: Sulfolobus acidocaldarius
Reaction and mechanism: similar in specificity to pepsin A preferring bulky hydrophobic amino acids in P1 and P1' (prefers large hydrophobic residues at both sides of the scissile bond)
Substrates and products: Bovine serum albumin + H2O -> ?; glyceraldehyde-3-phosphate dehydrogenase + H2O -> ?; Hemoglobin + H2O -> ?; Lys-Pro-Ala-Glu-Phe-(4-nitro)Phe-Ala-Leu + H2O -> Lys-Pro-Ala-Glu-Phe + (4-nitro)Phe-Ala-Leu; ovalbumin + H2O -> ?; oxidized insulin B + H2O -> ? (following bonds are hydrolyzed: Leu-Val, Leu-Tyr, Phe-Phe, Phe-Tyr, Tyr-Thr)
Inhibitors (-): 1,2-epoxy-3-(p-nitrophenoxy)propane; acetamide; diazoacetyl-DL-norleucine; HgCl2 (reversible by 2-mercaptoethanol); pepstatin; phenylalaninamide; Urea
KM: 0.053 mM for Lys-Pro-Ala-Glu-Phe-(4-nitro)Phe-Ala-Leu
pH optimum: 2
Temperature optimum: 75 °C

Lin, X.L.; Tang, J. Purification, characterization, and gene cloning of thermopsin, a thermostable acid protease from Sulfolobus acidocaldarius (1990), J. Biol. Chem., 265, 1490-1495.
Organisms: Sulfolobus acidocaldarius
Protein: thpS (P17118) (thpS (P17118): precursor)
Substrates and products: Hemoglobin + H2O -> ?
Post-translational modification: glycoprotein; side-chain modification (glycoprotein)
Subunits: monomer (1 * 51000, SDS-PAGE); monomer (1 * 32651, calculated from sequence)
Molecular weight: 32651 Da (1 * 32651, calculated from sequence); 46000 Da (gel filtration); 51000 Da (1 * 51000, SDS-PAGE)
pH optimum: 2
pH range: 0.5-5; 1.3-3.7 (pH 1.3: about 60% of maximal activity, pH 3.7: about 55% of maximal activity)
Temperature optimum: 90 °C
Temperature range: 60-100 °C (60°C: about 30% of maximal activity, 100°C: about 70% of maximal activity)
Thermal stability: 4 °C (stable); 80 °C (pH 4.5, 48 h, stable)
Stability: 80°C, 48 hours, pH 4.5
Names used: thpS

Lin, X.; Tang, J. Thermopsin (1995), Methods Enzymol., 248, 156-168.
Organisms: Sulfolobus acidocaldarius
Natural substrates and products: Protein + H2O -> ? (in growth medium)
Substrates and products: Hemoglobin + H2O -> ?; Lys-Pro-Ala-Glu-Phe-(4-nitro)Phe-Ala-Leu + H2O -> Lys-Pro-Ala-Glu-Phe + (4-nitro)Phe-Ala-Leu; oxidized insulin B + H2O -> ? (following bonds are hydrolyzed: Leu-Val, Leu-Tyr, Phe-Phe, Phe-Tyr, Tyr-Thr)
Inhibitors (-): 1,2-epoxy-3-(p-nitrophenoxy)propane; diazoacetyl-DL-norleucine; Hg(CH3COO)2; pepstatin
KM: 0.053 mM for Lys-Pro-Ala-Glu-Phe-(4-nitro)Phe-Ala-Leu
Localisation: cell wall (attached to)
pH optimum: 2
Temperature optimum: 90 °C
Storage: 4°C, several months
Cloning: expression in Escherichia coli

Lin, X.; Liu, M.; Tang, J. Heterologous expression of thermopsin, a heat-stable acid proteinase (1992), Enzyme Microb. Technol., 14, 696-701.
Organisms: Sulfolobus acidocaldarius
Natural substrates and products: Protein + H2O -> ? (in growth medium)
Substrates and products: Bovine serum albumin + H2O -> ?; carbonic anhydrase + H2O -> ?; chicken egg albumin + H2O -> ?; glyceraldehyde-3-phosphate dehydrogenase + H2O -> ?
Localisation: cell wall (attached to)
pH optimum: 2
pH range: 0.5-11.5
Temperature optimum: 85-90 °C
Temperature range: 5-100 °C
Cloning: expression in Baculovirus/Sf9 cells; expression in Escherichia coli

Lin, X.; Fusek, M.; Tang, J. Thermopsin, a thermostable acid protease from Sulfolobus acidocaldarius (1991), Adv. Exp. Med. Biol., 306, 255-257.
Organisms: Sulfolobus acidocaldarius
Reaction and mechanism: similar in specificity to pepsin A preferring bulky hydrophobic amino acids in P1 and P1' (prefers large hydrophobic residues at both sides of the scissile bond)
Substrates and products: The characteristic active site amino acid sequence for aspartic proteases, Asp Thr Gly, which is present in all aspartic proteases even with only distant evolutionary relatedness, is absent in thermopsin from Sulfolobus acidocaldarius, suggesting that a different catalytic mechanisms is employed.
Inhibitors (-): 1,2-epoxy-3-(p-nitrophenoxy)propane; diazoacetyl-DL-norleucine; Hg(CH3COO)2; pepstatin
Post-translational modification: side-chain modification (glycoprotein)
pH optimum: 2

Tang, J.; Lin, X. Thermopsin (2004), Handbook of Proteolytic Enzymes (Barrett, J. ; Rawlings, N. D. ; Woessner, J. F. , eds. ), 1, 225-227.
Organisms: Sulfolobus acidocaldarius
Protein: originally isolated from hot springs of the Yellowstone Park
Natural substrates and products: Hemoglobin + H2O -> ?; the enzyme shows a broad protein substrate specificity, it is involved in supply of nutrients from protein substrates
Substrates and products: FVNQHLCGSHLVEALYLVCGERGFFYTPKA + H2O -> FVNQHLCGSHL + VEAL + YLVCGERGF + L-Phe + YTPKA (substrate insulin B chain); Lys-Pro-Ala-Glu-Phe-Nph-Ala-Leu + H2O -> Lys-Pro-Ala-Glu-Phe + Nph-Ala-Leu (synthetic chromogenic substrate); the enzyme shows a broad protein substrate specificity
Inhibitors (-): 1,2-epoxy-3-(4-nitrophenoxy)propane (inactivation); acetamide; Diazoacetyl-DL-norleucine methyl ester (i.e. DAN, inactivation); Mercuric acetate; no inhibition by iodoacetate and 4-chloromercuribenzoate; pepstatin A (competitive inhibition); phenylalaninamide; Urea
Ki: 0.00012 mM for pepstatin A (56°C); 0.0002 mM for pepstatin A (76°C); 0.00049 mM for pepstatin A (37°C); 10 mM for phenylalaninamide; 400 mM for acetamide; 500 mM for Urea
Localisation: extracellular (attached to the cell suface)
Source tissue: optimal cell cultivation at pH 2.0 and 70°C
Post-translational modification: glycoprotein (the enzyme has 11 potential glycosylation sites, e.g. at Asn24 and Asn28)
Subunits: x * 32651, amino acid sequence calculation, x * 46000-51000, glycosylated enzyme
Molecular weight: 32651 Da (x * 32651, amino acid sequence calculation, x * 46000-51000, glycosylated enzyme)
pH optimum: 2
pH range: 12 (activity range, highest activity at pH 1.0- pH 5.0, substrate hemoglobin)
Temperature optimum: 40-80 °C (substrate hemoglobin)
Temperature range: 100 °C (activity range, substrate hemoglobin, slow activity increase between 26°C and 65°C, rapid increase above 65°C)
Cloning: expression in Escherichia coli inclusion bodies, expression in insect cells
Purification: native enzyme from cell culture by solubilization with detergents, ultrafiltration and five chromatographic steps to homogeneity
Renaturation: recombinant enzyme from Escherichia coli inclusion bodies by treatment with 8 M urea, incubation in acid solution, and gel filtration
Names used: the enzyme belongs to the A5 peptidase family

Gogliettino, M.; Riccio, A.; Cocca, E.; Rossi, M.; Palmieri, G.; Balestrieri, M. A new pepstatin-insensitive thermopsin-like protease overproduced in peptide-rich cultures of Sulfolobus solfataricus (2014), Int. J. Mol. Sci., 15, 3204-3219.
Organisms: Saccharolobus solfataricus, Saccharolobus solfataricus DSM 1617, Saccharolobus solfataricus P2
Protein: SSO1175 (Q97YX7) [Saccharolobus solfataricus, Saccharolobus solfataricus DSM 1617]
Substrates and products: Hemoglobin + H2O -> ? [Saccharolobus solfataricus, Saccharolobus solfataricus P2, Saccharolobus solfataricus DSM 1617]; insulin B chain + H2O -> ? (product: cleavage sites are Val-Asn, Cys-Gly, Leu-Tyr, Glu-Arg, Gly-Phe and Pro-Lys) [Saccharolobus solfataricus, Saccharolobus solfataricus P2, Saccharolobus solfataricus DSM 1617]; N-CBZ-glycine 4-nitrophenyl ester + H2O -> N-CBZ-Gly + 4-nitrophenol [Saccharolobus solfataricus, Saccharolobus solfataricus P2, Saccharolobus solfataricus DSM 1617]
Inhibitors (-): not inhibitory: phenylmethylsulfonyl fluoride, EDTA, or pepstatin [Saccharolobus solfataricus]
pH optimum: 2 [Saccharolobus solfataricus]
Temperature optimum: 70 °C [Saccharolobus solfataricus]
Thermal stability: 50-90 °C (stable within) [Saccharolobus solfataricus]
Names used: MTP-1 [Saccharolobus solfataricus]; SSO1175 [Saccharolobus solfataricus]

Cannio, R.; Catara, G.; Fiume, I.; Balestrieri, M.; Rossi, M.; Palmieri, G. Identification of a cell-bound extracellular protease overproduced by Sulfolobus solfataricus in peptide-rich media (2010), Protein Pept. Lett., 17, 78-85.
Organisms: Saccharolobus solfataricus, Saccharolobus solfataricus P2
Protein: SSO2045 (Q97WS1) [Saccharolobus solfataricus, Saccharolobus solfataricus P2]
Substrates and products: Bovine insulin B-chain + H2O -> ? (the preferential peptide bonds hydrolyzed are: Phe-Phe, Tyr-Leu, Phe-Tyr, Leu-Val and Tyr-Thr) [Saccharolobus solfataricus, Saccharolobus solfataricus P2]; Hemoglobin + H2O -> ? (the preferential peptide bonds hydrolyzed are: Phe-Phe, Tyr-Leu, Phe-Tyr, Leu-Val and Tyr-Thr) [Saccharolobus solfataricus, Saccharolobus solfataricus P2]; the enzyme shows no sequence similarity to aspartic proteases of the pepsin family or to pepstatin-insensitive acid protease. The characteristic active site amino acid sequence for aspartic proteases, Asp-Thr-Gly, which is present in all aspartic proteases even with only distant evolutionary relatedness, is absent in SsMTP from Sulfolobus solfataricus as in Sulfolobus acidocaldarius thermopsin, suggesting that different catalytic mechanisms are employed by these proteases [Saccharolobus solfataricus, Saccharolobus solfataricus P2]
Inhibitors (-): Diazoacetyl-DL-norleucine methyl ester [Saccharolobus solfataricus]; EDTA [Saccharolobus solfataricus]; pepstatin [Saccharolobus solfataricus]
Expression: up-regulated (overproduced in response to the peptide-enriched media) [Saccharolobus solfataricus]
Localisation: membrane (associated with outer membrane) [Saccharolobus solfataricus]
Subunits: monomer (1 * 120000, SDS-PAGE) [Saccharolobus solfataricus]
Molecular weight: 120000 Da (SDS-PAGE) [Saccharolobus solfataricus]
pH optimum: 2 (at 70°C) [Saccharolobus solfataricus]
pH range: 2-4 (pH 2.0: optimum, pH 4.0: about 50% of maximal activity, no activity detectable at pH 6.0) [Saccharolobus solfataricus]
Temperature optimum: 70 °C [Saccharolobus solfataricus]
Temperature range: 70-90 °C (70°C: optimum, 90°C: 80% of maximal activity) [Saccharolobus solfataricus]
Thermal stability: 80 °C (half-life: 20 d) [Saccharolobus solfataricus]
Names used: SsMTP (a multi-domain thermopsin-like protease containing the catalytic domain followed by two distinct domains, PKD and Y_Y_Y, which are usually involved in a range of protein-protein interactions among the extracellular proteins. The characteristic active site amino acid sequence for aspartic proteases, Asp Thr Gly, which is present in all aspartic proteases even with only distant evolutionary relatedness, is absent in SsMTP as in Sulfolobus acidocaldarius thermopsin, suggesting that different catalytic mechanisms are employed by these proteases) [Saccharolobus solfataricus]; SSO2045 (locus name) [Saccharolobus solfataricus]; Sulfolobus solfataricus multidomain thermopsin-like protease [Saccharolobus solfataricus]

Tsypysheva, I.; Petrova, P.; Kovalskaya, A.; Lobov, A.; Maksimova, M.; Zainullina, L.; Vinogradova, V.; Vakhitov, V.; Vakhitova, Y.; Galin, F. Synthesis and cytotoxic activity of conjugates of (-)-cytisine and thermopsin amine derivatives with 1,3-dimethyl-5-formyluracil (2018), Chem. Nat. Compd., 54, 938-946 .
Organisms: 
Organism: Thermopsis schischkinii []